CRMP1: innate immunity interactions
Curated in InnateDB. Organism: Homo sapiens.

IL33 physically associates with CRMP1 (physical association). two hybrid, PMID 16169070